A biochemical reaction

[Equation]
Stemmadenine acetate + Oxygen <=> Precondylocarpine acetate + Hydrogen peroxide

[Compounds]
  Oxygen (C00007, O2)
  Hydrogen peroxide (C00027, H2O2)
  Stemmadenine acetate (C22933, C23H28N2O4)
  Precondylocarpine acetate (C22934, C23H27N2O4)

The reaction described above: stemmadenine acetate:oxygen oxidoreductase
KEGG reaction R13344

[Enzymes]
  precondylocarpine acetate synthase (EC 1.21.3.11)

[Orthologs]
  precondylocarpine acetate synthase (PAS, K27792)
